trap1 (ZFIN:ZDB-GENE-030131-4257)
Organism: Danio rerio
Type: Gene Ontology causal activity model

Annotated activities:
- trap1 has ATP hydrolysis activity [PMID 28742020]
- trap1 has identical protein binding; input trap1 [PMID 28742020]